Left side:
- ethanolamine [ethanolaminium(1+)] (outside): CHEBI:57603; formula C2H8NO, charge 1; SMILES [NH3+]CCO
- n x H(+) [hydron] (inside): CHEBI:15378; formula H, charge 1; SMILES [H+]
Right side:
- ethanolamine [ethanolaminium(1+)] (inside): CHEBI:57603; formula C2H8NO, charge 1; SMILES [NH3+]CCO
- n x H(+) [hydron] (outside): CHEBI:15378; formula H, charge 1; SMILES [H+]
Reaction SMILES (left to right): [NH3+]CCO.[H+].[H+].[H+].[H+].[H+]>>[NH3+]CCO.[H+].[H+].[H+].[H+].[H+]
Status: approved, transport across a membrane, chemically balanced.

Enzymes curated in Swiss-Prot (16 proteins, 12 organisms):
- Homo sapiens (Human): SLC44A2, Choline transporter-like protein 2 (Q8IWA5; experimental; PMID:33789160); SLC44A1, Choline transporter-like protein 1 (Q8WWI5; experimental; PMID:33789160)
- Bos taurus (Bovine): SLC44A2, Choline transporter-like protein 2 (A5D7H3; by similarity)
- Cavia porcellus (Guinea pig): SLC44A2, Choline transporter-like protein 2 (Q810F1; by similarity)
- Danio rerio (Zebrafish) (Brachydanio rerio): slc44a2, Choline transporter-like protein 2 (Q7SYC9; by similarity)
- Dictyostelium discoideum (Social amoeba): slc44a2, Choline transporter-like protein 2 (Q54I48; by similarity)
- Mus musculus (Mouse): Slc44a1, Choline transporter-like protein 1 (Q6X893; by similarity); Slc44a2, Choline transporter-like protein 2 (Q8BY89; by similarity)
- Pongo abelii (Sumatran orangutan) (Pongo pygmaeus abelii): SLC44A2, Choline transporter-like protein 2 (Q5R5L9; by similarity)
- Rattus norvegicus (Rat): Slc44a2, Choline transporter-like protein 2 (B4F795; by similarity); Slc44a1, Choline transporter-like protein 1 (Q8VII6; by similarity)
- Salmo salar (Atlantic salmon): slc44a2, Choline transporter-like protein 2 (B5X3W7; by similarity)
- Sus scrofa (Pig): SLC44A2, Choline transporter-like protein 2 (F1S584; by similarity)
- Torpedo marmorata (Marbled electric ray): slc44a1, Choline transporter-like protein 1 (Q9I9B9; by similarity)
- Xenopus laevis (African clawed frog): slc44a2, Choline transporter-like protein 2 (Q6IP59; by similarity); slc44a1, Choline transporter-like protein 1 (Q6IR74; by similarity)

Literature: PMID:33789160

These participants make up RHEA:75467: ethanolamine(out) + n H(+)(in) = ethanolamine(in) + n H(+)(out)
